MNXR126235: butanoyl-CoA:electron-transfer flavoprotein 2,3-oxidoreductase

Reaction: AH2 (MNXM1102421) + (2E)-butenoyl-CoA (MNXM1363936) = butanoyl-CoA (MNXM1104300) + A (MNXM35)
Not balanced or not checked.
Compounds:
- AH2 (MNXM1102421; seedM:cpd11610)
- (2E)-butenoyl-CoA (MNXM1363936; chebi:57332), C25H36N7O17P3S, charge -4, SMILES C/C=C/C(=O)SCCNC(=O)CCNC(=O)[C@H](O)C(C)(C)COP(=O)([O-])OP(=O)([O-])OC[C@H]1O[C@@H](N2C=NC3=C2N=CN=C3N)[C@H](O)[C@@H]1OP(=O)([O-])[O-]
- butanoyl-CoA (MNXM1104300; chebi:57371), C25H38N7O17P3S, charge -4, SMILES CCCC(=O)SCCNC(=O)CCNC(=O)[C@H](O)C(C)(C)COP(=O)([O-])OP(=O)([O-])OC[C@H]1O[C@@H](N2C=NC3=C2N=CN=C3N)[C@H](O)[C@@H]1OP(=O)([O-])[O-]
- A (MNXM35; chebi:13193), H4*, charge 0, SMILES [H][*]([H])([H])[H]
EC numbers: 1.3.8.1 (short-chain acyl-CoA dehydrogenase)

The same reaction in each source database:
- ModelSEED rxn05936 (butanoyl-CoA:electron-transfer flavoprotein 2,3-oxidoreductase; R01178; R_butanoyl_CoA_acceptor_2_3_oxidoreductase): Butyryl-CoA + A = Crotonyl-CoA + AH2
- ModelSEED rxn31413 (R_butanoyl_CoA_acceptor_2_3_oxidoreductase; R_R01178_c; butanoyl-CoA:electron-transfer flavoprotein 2,3-oxidoreductase): Butyryl-CoA + A = Crotonyl-CoA + AH2
